EC 6.3.1.17: beta-citrylglutamate synthase

Reaction catalysed:
- citrate + L-glutamate + ATP = beta-citrylglutamate + ADP + phosphate + H(+)
Other names: NAAGS-I; NAAG synthetase I
Comments:
- The enzyme, found in animals, also has the activity of EC 6.3.2.41.
Class: Ligases (EC 6.-.-.-) > Forming carbon-nitrogen bonds (EC 6.3.-.-) > Acid--ammonia (or amine) ligases (amide synthases) (EC 6.3.1.-)
Rhea reactions: citrate + L-glutamate + ATP = beta-citrylglutamate + ADP + phosphate + H(+) (RHEA:40043)
Cofactors recorded on its proteins: Mg(2+) (4), Mn(2+) (4)

Swiss-Prot proteins (4 in 4 organisms):
- Bos taurus (Bovine): RIMKLB (Q0VCE9)
- Danio rerio (Zebrafish) (Brachydanio rerio): rimklb (Q66HZ2)
- Homo sapiens (Human): RIMKLB (Q9ULI2)
- Mus musculus (Mouse): Rimklb (Q80WS1)
